Regulon: Crp regulon
Organism: Shewanella denitrificans OS217
Source: RegPrecise 3
Regulator type: Transcription factor
Regulation mode: repressor (activator)
Size: 111 genes in 55 operons
Method: comparative genomics reconstruction; positions are relative to the first gene's start codon
Biological process: Carbon catabolism
Effector: Cyclic 3',5'-AMP
Regulator family: CRP
Regulator locus tag: Sden_3190
Regulog: Crp - Shewanellaceae

Regulated operons:
Operon fadI-fadJ
  Site: AAGTTAGAATCAGATCACACTT at -109 (score 3.9)
  fadI (Sden_1529): 3-ketoacyl-CoA thiolase (EC 2.3.1.16)
  fadJ (Sden_1530): Enoyl-CoA hydratase (EC 4.2.1.17) / Delta(3)-cis-delta(2)-trans-enoyl-CoA isomerase (EC 5.3.3.8) / 3-hydroxyacyl-CoA dehydrogenase (EC 1.1.1.35) / 3-hydroxybutyryl-CoA epimerase (EC 5.1.2.3)
Operon icd
  Site: AAAAGGGATATTTCTCACTAAT at -143 (score 3.8)
  icd (Sden_2561): Isocitrate dehydrogenase [NAD] (EC 1.1.1.41)
Operon yniC
  Site: AAGTATGAATCGGCTCACACTG at -316 (score 4)
  yniC (Sden_3378): 2-deoxyglucose-6-phosphate hydrolase YniC
Operon Sden_3210
  Site: AAGCGTGAACAGCATCACGTAA at -122 (score 4.3)
  Sden_3210: hypothetical protein
Operon SO1388
  Site: TATTGTATACAATATCACGTTA at -161 (score 3.7)
  SO1388 (Sden_0887): Xaa-Pro aminopeptidase (EC 3.4.11.9)
Operon ycbW
  Site: ATTTATGAGTGCGATCAAAATT at -139 (score 4.2)
  ycbW (Sden_1731): probable membrane protein YcbW
Operon tsx
  Site: AGTCACGATATTGTTCACATAT at -145 (score 4)
  tsx (Sden_1024): nucleoside-specific channel-forming protein, Tsx
Operon SO4118-mshH-mshI
  Sites: TCTTGTTATTTAAACAACATTT at -298 (score 3.8); TAATGTGATGCATAGCAGCCTT at -197 (score 4.2)
  SO4118 (Sden_3353): NADP-dependent malic enzyme (EC 1.1.1.40)
  mshH (Sden_3352): MSHA biogenesis protein MshH, GGDEF:EAL domain protein
  mshI (Sden_3351): MSHA biogenesis protein MshI
Operon cytcB
  Site: AAATATTATTTCGAGCATAATA at -94 (score 3.7)
  cytcB (Sden_3622): diheme cytochrome c4
Operon ccmA-ccmB-ccmC-ccmD-ccmE
  Site: TTTTGTGATAAGCCTCCCAGCT at -186 (score 4)
  ccmA (Sden_3569): ABC transporter involved in cytochrome c biogenesis, ATPase component CcmA
  ccmB (Sden_3570): ABC transporter involved in cytochrome c biogenesis, CcmB subunit
  ccmC (Sden_3571): cytochrome c-type biogenesis protein CcmC, putative heme lyase for CcmE
  ccmD (Sden_3572): cytochrome c-type biogenesis protein CcmD, interacts with CcmCE
  ccmE (Sden_3573): cytochrome c-type biogenesis protein CcmE, heme chaperone
Operon SO3090-SO3091-Sden_1526-SO3093-SO3094-SO3095
  Site: AAGTGTGATCTGATTCTAACTT at -157 (score 4.6)
  SO3090 (Sden_1528): MoxR-like ATPase in aerotolerance operon
  SO3091 (Sden_1527): Conserved hypothetical protein
  Sden_1526: hypothetical protein
  SO3093 (Sden_1525): von Willebrand factor type A domain protein
  SO3094 (Sden_1524): TPR domain protein in aerotolerance operon
  SO3095 (Sden_1523): hypothetical protein
Operon scyA
  Sites: AGCTGGGAGGCTTATCACAAAA at -131 (score 3.8); AGGTGTGATTTTATTAACTTTA at -109 (score 4.1)
  scyA (Sden_3568): cytochrome c-type protein
Operon acnB
  Sites: CAGTGTGAGCCGATTCATACTT at -139 (score 4.1); AATTGTTAGCCTTATCACTATG at -67 (score 3.9)
  acnB (Sden_3377): aconitate hydratase 2 (EC 4.2.1.3) @ 2-methylisocitrate dehydratase (EC 4.2.1.99)
Operon cydA-cydB
  Site: TAAATTGATCTAAATCAATTTA at -157 (score 4.1)
  cydA (Sden_1274): cytochrome d ubiquinol oxidase, subunit I, CydA
  cydB (Sden_1275): cytochrome d ubiquinol oxidase, subunit II, CydB
Operon udp
  Site: AACTGTGATGAAGTTAACCAAA at -92 (score 4.4)
  udp (Sden_3074): Uridine phosphorylase (EC 2.4.2.3)
Operon SO0543
  Site: TAATATGACTAGAGTCAAACAT at -34 (score 3.9)
  SO0543 (Sden_0657): hypothetical protein
Operon feoA-feoB
  Site: ATCTGCGGTATTTATCACATAA at -148 (score 3.9)
  feoA (Sden_2415): Ferrous iron transport protein A
  feoB (Sden_2414): Ferrous iron transport protein B
Operon astC-astA-astD
  Site: AACTGGTATTTTGATCACATTT at -136 (score 4.1)
  astC (Sden_3193): Acetylornithine aminotransferase (EC 2.6.1.11) / N-succinyl-L,L-diaminopimelate aminotransferase (EC 2.6.1.17) / Succinylornithine transaminase (EC 2.6.1.81)
  astA (Sden_3192): Arginine N-succinyltransferase (EC 2.3.1.109)
  astD (Sden_3191): Succinylglutamic semialdehyde dehydrogenase (EC 1.2.1.71)
Operon SO2535
  Site: TATGATGATCCTATTCACAAGT at -204 (score 3.7)
  SO2535 (Sden_1765): Predicted glutamine amidotransferase
Operon cytcB
  Site: AAATATTATTTCGAGCATAATA at -94 (score 3.7)
  cytcB (Sden_3622): Cytochrome c4
Operon engB
  Site: TATTATGCTCGAAATAATATTT at -182 (score 3.8)
  engB (Sden_3621): GTP-binding protein EngB
Operon hmgA
  Site: AATTGATAGCTAGATCACAACG at -122 (score 3.6)
  hmgA (Sden_2162): Homogentisate 1,2-dioxygenase (EC 1.13.11.5)
Operon SO2806
  Site: ATATTTTATGCCGTTCACTCAT at -35 (score 3.9)
  SO2806 (Sden_1453): hypothetical protein
Operon Sden_2384
  Site: AAATGTGATCCAGCTCAGCTTT at -81 (score 4.8)
  Sden_2384: hypothetical protein
Operon hemC-hemD-hemX-hemY
  Site: AAATCTGCTTTGCTTCAAACAT at -85 (score 3.9)
  hemC (Sden_0388): Porphobilinogen deaminase (EC 2.5.1.61)
  hemD (Sden_0387): Uroporphyrinogen-III synthase (EC 4.2.1.75)
  hemX (Sden_0386): Homolog of E. coli HemX protein
  hemY (Sden_0385): HemY domain-containing protein
Operon Swoo_2741
  Site: GATTGTGATCCCTCTCGCATAT at -88 (score 4.7)
  Swoo_2741 (Sden_2091): Alkyl hydroperoxide reductase subunit C-like protein
Operon SO0572
  Site: ATTTTTGACTAGGGTCAATATT at -100 (score 3.7)
  SO0572 (Sden_0534): enoyl-CoA hydratase (EC 4.2.1.17)
Operon fadD1
  Site: TTATGTGATTATGGGCCCAAAT at -189 (score 4.1)
  fadD1 (Sden_1625): Long-chain-fatty-acid--CoA ligase (EC 6.2.1.3)
Operon fumB
  Site: AAATGTGATGTAGCCCCAAAAG at -131 (score 3.9)
  fumB (Sden_1912): Fumarate hydratase class I, aerobic (EC 4.2.1.2)
Operon moaA-moaC-moaD-moaE-modA-modB-modC
  Site: TGAGGTGAGCTGTGTCACAAAA at -186 (score 4.3)
  moaA (Sden_0101): molybdenum cofactor biosynthesis protein MoaA
  moaC (Sden_0102): molybdenum cofactor biosynthesis protein MoaC
  moaD (Sden_0103): molybdenum cofactor biosynthesis protein MoaD
  moaE (Sden_0104): molybdenum cofactor biosynthesis protein MoaE
  modA (Sden_0105): molybdenum ABC transporter, substrate-binding protein (TC 3.A.1.8.1)
  modB (Sden_0106): molybdenum transport system permease protein ModB (TC 3.A.1.8.1)
  modC (Sden_0107): molybdenum transport ATP-binding protein ModC (TC 3.A.1.8.1)
Operon SO4131
  Site: ATATGTCAACAATTTCATATTT at -165 (score 3.8)
  SO4131 (Sden_3073): nucleoside-binding outer membrane protein
Operon ompW
  Site: TTTTGTGAATTAGATCAAGACT at -157 (score 4.2)
  ompW (Sden_2589): outer membrane protein W precursor
Operon hmgR
  Site: CGTTGTGATCTAGCTATCAATT at -146 (score 4.3)
  hmgR (Sden_2161): Tyrosine degradation transcriptional regulator, LysR family
Operon purE-purK-SO3556
  Site: AATTCTGACTCATCTTAAATTA at -315 (score 3.7)
  purE (Sden_1224): phosphoribosylaminoimidazole carboxylase catalytic subunit (EC 4.1.1.21)
  purK (Sden_1223): phosphoribosylaminoimidazole carboxylase ATPase subunit (EC 4.1.1.21)
  SO3556 (Sden_1222): cyclic nucleotide phosphodiesterase, putative
Operon ccoN-ccoO-ccoQ-ccoP
  Site: TTTTTTGATGTAGCTCAAGTAT at -182 (score 4.7)
  ccoN (Sden_1851): Cbb3-type cytochrome c oxidase, subunit I, CcoN
  ccoO (Sden_1850): Cbb3-type cytochrome c oxidase, subunit II, CcoO
  ccoQ (Sden_1849): Cbb3-type cytochrome c oxidase, subunit IV, CcoQ
  ccoP (Sden_1848): Cbb3-type cytochrome c oxidase, subunit III, CcoP
Operon phhA-phhB
  Site: AATTGTGCGCCATGGCACACTA at -61 (score 4.1)
  phhA (Sden_2595): Phenylalanine-4-hydroxylase (EC 1.14.16.1)
  phhB (Sden_2594): Pterin-4-alpha-carbinolamine dehydratase (EC 4.2.1.96)
Operon yfiA-2
  Sites: AAGTGTGACTTTGATCACGCTT at -77 (score 4.8); TAATCTGAAGTTAAGCACATAA at -38 (score 4.1)
  yfiA-2 (Sden_2746): Ribosome hibernation protein YfiA
Operon fahA-maiA
  Site: AAATGTGATTTTGCGCACGCTA at -107 (score 4.7)
  fahA (Sden_2592): Fumarylacetoacetate hydrolase family protein
  maiA (Sden_2591): Maleylacetoacetate isomerase (EC 5.2.1.2)
Operon Sfri_4035-Sfri_4034-Sfri_4033
  Site: TTCTTTGATGTTAATCAAGCAT at -116 (score 4)
  Sfri_4035 (Sden_0638): Conserved hypothetical signal peptide protein
  Sfri_4034 (Sden_0639): FMN-binding domain-containing protein
  Sfri_4033 (Sden_0640): PepSY-associated TM helix domain-containing protein
Operon Sputcn32_0834-asnC
  Site: TAATGTGATTGGTATAAGAACA at -175 (score 4)
  Sputcn32_0834 (Sden_3048): ribosomal large subunit pseudouridine synthase A (EC 4.2.1.70)
  asnC (Sden_3049): regulatory protein AsnC
Operon etfB-etfA
  Site: TCATATGATTTTCATCACACTT at -175 (score 4.4)
  etfB (Sden_2539): electron transfer flavoprotein, beta subunit
  etfA (Sden_2538): electron transfer flavoprotein, alpha subunit
Operon SO3541
  Site: TAATGTGAACTGGATCACTAAG at -140 (score 4.6)
  SO3541 (Sden_2730): sodium:alanine symporter family protein
Operon SO4606-SO4607-coxG-SO4609
  Site: AAAAGTGATCTTGATCAATATT at -316 (score 4.4)
  SO4606 (Sden_3517): cytochrome c oxidase polypeptide II (EC 1.9.3.1)
  SO4607 (Sden_3518): cytochrome c oxidase polypeptide I (EC 1.9.3.1)
  coxG (Sden_3519): cytochrome oxidase biogenesis protein Cox11-CtaG, copper delivery to Cox1
  SO4609 (Sden_3520): cytochrome c oxidase polypeptide III (EC 1.9.3.1)
Operon crp
  Site: AAACACGATCTTGGTCAAAGTT at -94 (score 3.6)
  crp (Sden_3190): Cyclic AMP receptor protein Crp
Operon nqrA-2-nqrB-2-nqrC-2-nqrD-1-nqrE-2-nqrF-2
  Site: CAGCGTGATTGCGATCGCATTA at -128 (score 4.3)
  nqrA-2 (Sden_0982): Na(+)-translocating NADH-quinone reductase subunit A (EC 1.6.5.-)
  nqrB-2 (Sden_0983): Na(+)-translocating NADH-quinone reductase subunit B (EC 1.6.5.-)
  nqrC-2 (Sden_0984): Na(+)-translocating NADH-quinone reductase subunit C (EC 1.6.5.-)
  nqrD-1 (Sden_0985): Na(+)-translocating NADH-quinone reductase subunit D (EC 1.6.5.-)
  nqrE-2 (Sden_0986): Na(+)-translocating NADH-quinone reductase subunit E (EC 1.6.5.-)
  nqrF-2 (Sden_0987): Na(+)-translocating NADH-quinone reductase subunit F (EC 1.6.5.-)
Operon ydhD
  Site: TTTTGTGATGTGCATCATTGTT at -137 (score 4.5)
  ydhD (Sden_1640): Probable monothiol glutaredoxin ydhD
Operon cyaC
  Site: TGAATTGATCTAGATCACATTT at -157 (score 4.8)
  cyaC (Sden_2784): Adenylate cyclase (EC 4.6.1.1)
Operon SO1064-slyX-def-2-SO1061-spaP-SO1059
  Site: ATTCGTGAACTTGCGCAACATT at -4 (score 3.8)
  SO1064 (Sden_2910): FOG: WD40 repeat
  slyX (Sden_2911): protein SlyX
  def-2 (Sden_2912): peptide deformylase (EC 3.5.1.88)
  SO1061 (Sden_2913): TPR domain protein
  spaP (Sden_2914): Putative lipoprotein
  SO1059 (Sden_2915): membrane alanine aminopeptidase N (EC 3.4.11.2)
Operon sdhC-SO1927.1-sdhA-sdhB-sucA-sucB-sucC-sucD
  Sites: TGGATTGATGCAAATTACAAAA at -274 (score 3.7); AAGGGCGACAAACATCACAATT at -186 (score 3.8)
  sdhC (Sden_2187): Succinate dehydrogenase cytochrome b-556 subunit
  SO1927.1 (Sden_2186): Succinate dehydrogenase hydrophobic membrane anchor protein
  sdhA (Sden_2185): succinate dehydrogenase flavoprotein subunit (EC 1.3.99.1)
  sdhB (Sden_2184): succinate dehydrogenase iron-sulfur protein (EC 1.3.99.1)
  sucA (Sden_2183): 2-oxoglutarate dehydrogenase E1 component (EC 1.2.4.2)
  sucB (Sden_2182): dihydrolipoamide succinyltransferase component (E2) of 2-oxoglutarate dehydrogenase complex (EC 2.3.1.61)
  sucC (Sden_2181): succinyl-CoA ligase [ADP-forming] beta chain (EC 6.2.1.5)
  sucD (Sden_2180): succinyl-CoA ligase [ADP-forming] alpha chain (EC 6.2.1.5)
Operon sodB
  Site: AACAATGATGCACATCACAAAA at -106 (score 4.3)
  sodB (Sden_1639): superoxide dismutase [Fe] (EC 1.15.1.1)
Operon SO3421
  Site: AAGCGTGATCAAAGTCACACTT at -291 (score 4.7)
  SO3421 (Sden_2745): b-type cytochrome, putative
Operon fadE2
  Site: ACTTGTGAATAGGATCATCATA at -66 (score 3.8)
  fadE2 (Sden_1764): Acyl-CoA dehydrogenase, short-chain specific (EC 1.3.99.2)
Operon phk
  Sites: CTTAGTGATCCAGTTCACATTA at -233 (score 5); AAGTTAGATCGGGGACACATTT at -94 (score 3.7)
  phk (Sden_2731): Xylulose-5-phosphate phosphoketolase (EC 4.1.2.9)
Operon SO2757
  Site: ATATGCGAGAGGGATCACAATC at -208 (score 4.3)
  SO2757 (Sden_2092): Histidine permease YuiF
Operon etfD
  Site: TTTTGTGACACAGCTCACCTCA at -130 (score 4.6)
  etfD (Sden_0100): Electron transfer flavoprotein-ubiquinone oxidoreductase (EC 1.5.5.1)
